Central Metabolism in Geobacter sulfurreducens PCA
Subsystem of Published model iJS747, a genome-scale metabolic model of Geobacter sulfurreducens PCA. It holds 3 reactions and 8 genes.
The model file names no subsystems; reactions are grouped by the subsystem or pathway that their identifiers have in BiGG, VMH, KEGG or MetaCyc, so a group may be only a fragment of its pathway.

reaction | equation | compartment | EC | gene rule | PMID
HGR: mercury(II) reductase | hg2 + nadph <-> h + hg0 + nadp | cytoplasm | - | GSU1315 or GSU3424 | -
POR: pyruvate synthase | coa + fdxo-4:2 + pyr <-> accoa + co2 + fdxr-4:2 + h | cytoplasm | - | GSU0097 or (GSU1860 and GSU1859 and GSU1861 and GSU1862) | -
PPDK: pyruvate phosphate dikinase | atp + pi + pyr -> amp + h + pep + ppi | cytoplasm | 2.7.9.1 | GSU0580 | -

Genes: GSU1315, GSU3424, GSU0097, GSU1860, GSU1859, GSU1861, GSU1862, GSU0580